Organism: Shigella sonnei (strain Ss046)

Member: Lipopolysaccharide core heptose(II)-phosphate phosphatase, gene ais (SSON_2313), UniProt Q3YZV4, EC 3.1.3.-
  Location: Periplasm
  Function: Catalyzes the dephosphorylation of heptose(II) of the outer membrane lipopolysaccharide core.
  Evidence for the pathway: by sequence model

Pathway: lipopolysaccharide metabolism (bacterial outer membrane biogenesis) in Shigella sonnei (strain Ss046).
